LAPTM5: pathway-derived functional interactions
Reactome functional interaction network. Organism: Homo sapiens.

- LAPTM5 is acted on by [expression control] MEF2C, SPI1.